SBML model, repository biomodels-net/path2models: Protein processing in endoplasmic reticulum (part 2 of 2)

Organism: Homo sapiens
Annotated as: KEGG hsa04141, GO:0030433, GO:0034976

Model of “Protein processing in endoplasmic reticulum” in “Homo sapiens (human)”
The endoplasmic reticulum (ER) is a subcellular organelle where proteins are folded with the help of lumenal chaperones. Newly synthesized peptides enter the ER via the sec61 pore and are glycosylated. Correctly folded proteins are packaged into transport vesicles that shuttle them to the Golgi complex. Misfolded proteins are retained within the ER lumen in complex with molecular chaperones. Proteins that are terminally misfolded bind to BiP and are directed toward degradation through the proteasome in a process called ER-associated degradation (ERAD). Accumulation of misfolded proteins in the ER causes ER stress and activates a signaling pathway called the unfolded protein response (UPR). In certain severe situations, however, the protective mechanisms activated by the UPR are not sufficient to restore normal ER function and cells die by apoptosis.
Original Entry
KGML comment: “Creation date: Dec 27, 2011 17:58:59 +0900 (GMT+09:00)”
KGML version was: 0.71

- SEL1L: symbol qual_SEL1L; KEGG hsa:6400; GeneID 6400; OMIM:602329; Ensembl ENSG00000071537; UniProt Q9UBV2 SEL1L; hgnc HGNC:10717. Original Kegg Entry Description for “SEL1L, PRO1063, SEL1-LIKE, SEL1L1”: sel-1 suppressor of lin-12-like (C. elegans)
- DERL: symbol qual_DERL; KEGG hsa:51009; KEGG hsa:79139; KEGG hsa:91319; GeneID 51009; GeneID 79139; GeneID 91319; OMIM:610304; OMIM:608813. Original Kegg Entry Description for “DERL2, F-LAN-1, F-LANa, FLANa”: Der1-like domain family, member 2 Description for “DERL1, DER-1, DER1, FLJ13784, FLJ42092, MGC3067, PRO2577”: Der1-like domain family, member 1 Description for “DERL3, C22orf14, IZP6, LLN2, MGC71803, derlin-3”: Der1-like domain family, member 3
- OS9: symbol qual_OS9; KEGG hsa:10956; GeneID 10956; OMIM:609677; Ensembl ENSG00000135506; UniProt Q13438 OS9; UniProt Q9BW99 OS9; UniProt E9PEY5; UniProt A6NLB2 OS9. Original Kegg Entry Description for “OS9, ERLEC2, OS-9”: osteosarcoma amplified 9, endoplasmic reticulum lectin
- HERPUD1: symbol qual_HERPUD1; KEGG hsa:9709; GeneID 9709; OMIM:608070; Ensembl ENSG00000051108; UniProt Q15011 HERPUD1; UniProt E9PGD1 HERPUD1; hgnc HGNC:13744. Original Kegg Entry Description for “HERPUD1, HERP, KIAA0025, Mif1, SUP”: homocysteine-inducible, endoplasmic reticulum stress-inducible, ubiquitin-like domain member 1
- ERLEC1: symbol qual_ERLEC1; KEGG hsa:27248; GeneID 27248; OMIM:611229; Ensembl ENSG00000068912; UniProt Q96DZ1 ERLEC1; UniProt B5MC72 ERLEC1; hgnc HGNC:25222. Original Kegg Entry Description for “ERLEC1, C2orf30, CIM, CL24936, CL25084, XTP3-B, XTP3TPB”: endoplasmic reticulum lectin 1
- SELS: symbol qual_SELS; KEGG hsa:55829; GeneID 55829; OMIM:607918; Ensembl ENSG00000131871; UniProt Q9BQE4 SELENOS. Original Kegg Entry Description for “SELS, ADO15, MGC104346, MGC2553, SBBI8, SEPS1, VIMP”: selenoprotein S
- RBX1: symbol qual_RBX1; KEGG hsa:9978; GeneID 9978; OMIM:603814; Ensembl ENSG00000100387; UniProt P62877 RBX1; hgnc HGNC:9928. Original Kegg Entry Description for “RBX1, BA554C12.1, FLJ60363, MGC13357, MGC1481, RNF75, ROC1”: ring-box 1, E3 ubiquitin protein ligase
- FBXO: symbol qual_FBXO; KEGG hsa:26232; KEGG hsa:26270; GeneID 26232; GeneID 26270; OMIM:607112; OMIM:605647; Ensembl ENSG00000116661; Ensembl ENSG00000116663. Original Kegg Entry Description for “FBXO2, FBG1, FBX2, Fbs1, NFB42, OCP1”: F-box protein 2 Description for “FBXO6, FBG2, FBS2, FBX6, Fbx6b”: F-box protein 6
- UBE2: symbol qual_UBE2_1; KEGG hsa:10477; KEGG hsa:51619; KEGG hsa:7321; KEGG hsa:7322; KEGG hsa:7323; KEGG hsa:7324; KEGG hsa:7325; GeneID 10477. Original Kegg Entry Description for “UBE2E3, UBCH9, UbcM2”: ubiquitin-conjugating enzyme E2E 3 (EC:6.3.2.19) Description for “UBE2D4, FLJ32004, HBUCE1”: ubiquitin-conjugating enzyme E2D 4 (putative) (EC:6.3.2.19) Description for “UBE2D1, E2(17)KB1, SFT, UBC4/5, UBCH5, UBCH5A”: ubiquitin-conjugating enzyme E2D 1 Description for “UBE2D2, E2(17)KB2, PUBC1, UBC4, UBC4/5, UBCH5B”: ubiquitin-conjugating enzyme E2D 2 (EC:6.3.2.19) Description for “UBE2D3, E2(17)KB3, MGC43926, MGC5416, UBC4/5, UBCH5C”: ubiquitin-conjugating enzyme E2D 3 Description for “UBE2E1, UBCH6”: ubiquitin-conjugating enzyme E2E
- DNAJ: symbol qual_DNAJ; KEGG hsa:10294; KEGG hsa:285126; KEGG hsa:3300; KEGG hsa:3301; KEGG hsa:3337; KEGG hsa:54788; KEGG hsa:80331; KEGG hsa:85479. Original Kegg Entry Description for “DNAJA2, CPR3, DJ3, DJA2, DNAJ, DNJ3, HIRIP4, PRO3015, RDJ2”: DnaJ (Hsp40) homolog, subfamily A, member 2 Description for “DNAJC5G, CSP-gamma, FLJ40417”: DnaJ (Hsp40) homolog, subfamily C, member 5 gamma Description for “DNAJB2, HSJ-1, HSJ1, HSPF3”: DnaJ (Hsp40) homolog, subfamily B, member 2 Description for “DNAJA1, DJ-2, DjA1, HDJ2, HSDJ, HSJ2, HSPF4, NEDD7, hDJ-2”: DnaJ (Hsp40) homolog, subfamily A, member 1 Description for “DNAJB1, HSPF1, Hdj1, Hsp40, RSPH16B, Sis1”: DnaJ (Hsp40) homolog, subfamily B, member 1 Description for “DNAJB12, DJ10, DKFZp586B202
- STUB1: symbol qual_STUB1; KEGG hsa:10273; GeneID 10273; OMIM:607207; Ensembl ENSG00000103266; UniProt Q9UNE7 STUB1; hgnc HGNC:11427; EC 6.3.2.19. Original Kegg Entry Description for “STUB1, CHIP, HSPABP2, NY-CO-7, SDCCAG7, UBOX1”: STIP1 homology and U-box containing protein 1, E3 ubiquitin protein ligase
- P4HB: symbol qual_P4HB; KEGG hsa:10130; KEGG hsa:10961; KEGG hsa:5034; KEGG hsa:81567; KEGG hsa:9601; GeneID 10130; GeneID 10961; GeneID 5034. Original Kegg Entry Description for “PDIA6, ERP5, P5, TXNDC7”: protein disulfide isomerase family A, member 6 (EC:5.3.4.1) Description for “ERP29, C12orf8, ERp28, ERp31, PDI-DB, PDIA9”: endoplasmic reticulum protein 29 Description for “P4HB, DSI, ERBA2L, GIT, P4Hbeta, PDI, PDIA1, PHDB, PO4DB, PO4HB, PROHB”: prolyl 4-hydroxylase, beta polypeptide Description for “TXNDC5, ENDOPDI, ERP46, FLJ21789, HCC-2, MGC3178, PDIA15, STRF8, UNQ364”: thioredoxin domain containing 5 (endoplasmic reticulum) Description for “PDIA4, ERP70, ERP72, ERp-72”: protein disulfide isomerase family A, member 4 (EC:5.3.4.1
- DNAJ: symbol qual_DNAJ_1; KEGG hsa:51726; KEGG hsa:54431; KEGG hsa:5611; KEGG hsa:64215; GeneID 51726; GeneID 54431; GeneID 5611; GeneID 64215. Original Kegg Entry Description for “DNAJB11, ABBP-2, ABBP2, DJ9, Dj-9, EDJ, ERdj3, ERj3, ERj3p, PRO1080, UNQ537, hDj-9”: DnaJ (Hsp40) homolog, subfamily B, member 11 Description for “DNAJC10, DKFZp434J1813, ERdj5, JPDI, MGC104194”: DnaJ (Hsp40) homolog, subfamily C, member 10 Description for “DNAJC3, FLJ21288, HP58, P58, P58IPK, PRKRI”: DnaJ (Hsp40) homolog, subfamily C, member 3 Description for “DNAJC1, DNAJL1, ERdj1, HTJ1, MGC131954, MTJ1”: DnaJ (Hsp40) homolog, subfamily C, member 1
- NSFL1C: symbol qual_NSFL1C; KEGG hsa:55968; KEGG hsa:80700; GeneID 55968; GeneID 80700; OMIM:606610; OMIM:611946; Ensembl ENSG00000088833; Ensembl ENSG00000167671. Original Kegg Entry Description for “NSFL1C, FLJ46889, MGC3347, P47, UBX1, UBXD10, UBXN2C, dJ776F14.1”: NSFL1 (p97) cofactor (p47) Description for “UBXN6, DKFZp667D109, FLJ00394, UBXD1, UBXDC2”: UBX domain protein 6
- UBE2G2: symbol qual_UBE2G2; KEGG hsa:7327; GeneID 7327; OMIM:603124; Ensembl ENSG00000184787; UniProt P60604 UBE2G2; UniProt A6NMQ7 UBE2G2; hgnc HGNC:12483; EC 6.3.2.19. Original Kegg Entry Description for “UBE2G2, UBC7”: ubiquitin-conjugating enzyme E2G 2 (EC:6.3.2.19)
- SVIP: symbol qual_SVIP; KEGG hsa:258010; GeneID 258010; Ensembl ENSG00000198168; UniProt Q8NHG7 SVIP; hgnc HGNC:25238. Original Kegg Entry Description for “SVIP, DKFZp313A2432”: small VCP/p97-interacting protein
- SKP1: symbol qual_SKP1; KEGG hsa:100506332; KEGG hsa:6500; GeneID 6500; OMIM:601434; Ensembl ENSG00000113558; UniProt P63208 SKP1; hgnc HGNC:10899; EC 3.1.1.3. Original Kegg Entry Description for “SKP1, EMC19, MGC34403, OCP-II, OCP2, SKP1A, TCEB1L, p19A”: S-phase kinase-associated protein 1 (EC:3.1.1.3)
- CUL1: symbol qual_CUL1; KEGG hsa:8454; GeneID 8454; OMIM:603134; Ensembl ENSG00000055130; UniProt Q13616 CUL1; UniProt B3KTW0; hgnc HGNC:2551. Original Kegg Entry Description for “CUL1, MGC149834, MGC149835”: cullin 1
- RNF5: symbol qual_RNF5; KEGG hsa:6048; GeneID 6048; OMIM:602677; Ensembl ENSG00000204308; UniProt Q99942 RNF5; hgnc HGNC:10068; EC 6.3.2.19. Original Kegg Entry Description for “RNF5, RING5, RMA1”: ring finger protein 5
- DERL1: symbol qual_DERL1; KEGG hsa:79139; GeneID 79139; OMIM:608813; Ensembl ENSG00000136986; UniProt Q9BUN8 DERL1; hgnc HGNC:28454. Original Kegg Entry Description for “DERL1, DER-1, DER1, FLJ13784, FLJ42092, MGC3067, PRO2577”: Der1-like domain family, member 1
- HSP90A: symbol qual_HSP90A; KEGG hsa:3320; KEGG hsa:3326; GeneID 3320; GeneID 3326; OMIM:140571; OMIM:140572; Ensembl ENSG00000080824; Ensembl ENSG00000096384. Original Kegg Entry Description for “HSP90AA1, FLJ31884, HSP86, HSP89A, HSP90A, HSP90N, HSPC1, HSPCA, HSPCAL1, HSPCAL4, HSPN, Hsp89, Hsp90, LAP2”: heat shock protein 90kDa alpha (cytosolic), class A member 1 Description for “HSP90AB1, D6S182, FLJ26984, HSP90-BETA, HSP90B, HSPC2, HSPCB”: heat shock protein 90kDa alpha (cytosolic), class B member 1
- NFE2L2: symbol qual_NFE2L2; KEGG hsa:4780; GeneID 4780; OMIM:600492; Ensembl ENSG00000116044; UniProt Q16236 NFE2L2; UniProt B4E338 NFE2L2; UniProt E9PGJ7 NFE2L2; hgnc HGNC:7782. Original Kegg Entry Description for “NFE2L2, NRF2”: nuclear factor (erythroid-derived 2)-like 2
- SEC: symbol qual_SEC; KEGG hsa:22872; KEGG hsa:25956; KEGG hsa:6396; GeneID 22872; GeneID 25956; GeneID 6396; OMIM:610257; OMIM:610258. Original Kegg Entry Description for “SEC31A, ABP125, ABP130, DKFZp686N07171, HSPC334, KIAA0905, MGC90305, SEC31L1”: SEC31 homolog A (S. cerevisiae) Description for “SEC31B, DKFZp434M183, SEC31B-1, SEC31L2”: SEC31 homolog B (S. cerevisiae) Description for “SEC13, D3S1231E, SEC13L1, SEC13R, npp-20”: SEC13 homolog (S. cerevisiae)
- SAR1: symbol qual_SAR1; KEGG hsa:51128; KEGG hsa:56681; GeneID 51128; GeneID 56681; OMIM:607690; OMIM:607691; Ensembl ENSG00000152700; Ensembl ENSG00000079332. Original Kegg Entry Description for “SAR1B, ANDD, CMRD, GTBPB, SARA2”: SAR1 homolog B (S. cerevisiae) Description for “SAR1A, SAR1, SARA1, Sara, masra2”: SAR1 homolog A (S. cerevisiae)
- PREB: symbol qual_PREB; KEGG hsa:10113; GeneID 10113; OMIM:606395; Ensembl ENSG00000138073; UniProt Q9HCU5 PREB; UniProt Q53SZ8 PREB; hgnc HGNC:9356. Original Kegg Entry Description for “PREB, MGC3467, SEC12”: prolactin regulatory element binding
- HSP90B1: symbol qual_HSP90B1; KEGG hsa:7184; GeneID 7184; OMIM:191175; Ensembl ENSG00000166598; UniProt P14625 HSP90B1; hgnc HGNC:12028. Original Kegg Entry Description for “HSP90B1, ECGP, GP96, GRP94, TRA1”: heat shock protein 90kDa beta (Grp94), member 1
- BCL2: symbol qual_BCL2; KEGG hsa:596; GeneID 596; OMIM:151430; Ensembl ENSG00000171791; UniProt P10415 BCL2; UniProt C9JHD5 BCL2; hgnc HGNC:990. Original Kegg Entry Description for “BCL2, Bcl-2, PPP1R50”: B-cell CLL/lymphoma 2
- LMAN1L: symbol qual_LMAN1L; KEGG hsa:79748; GeneID 79748; OMIM:609548; Ensembl ENSG00000140506; UniProt Q9HAT1 LMAN1L; hgnc HGNC:6632. Original Kegg Entry Description for “LMAN1L, ERGIC-53L, ERGL”: lectin, mannose-binding, 1 like
- TRAM1: symbol qual_TRAM1; KEGG hsa:23471; GeneID 23471; OMIM:605190; Ensembl ENSG00000067167; UniProt Q15629 TRAM1; UniProt Q6FHL3; hgnc HGNC:20568. Original Kegg Entry Description for “TRAM1, PNAS8, PRO1292, TRAM, TRAMP”: translocation associated membrane protein 1
- PARK2: symbol qual_PARK2; KEGG hsa:5071; GeneID 5071; OMIM:602544; Ensembl ENSG00000185345; UniProt O60260 PRKN; UniProt Q5VVX4 PRKN; UniProt Q5VVX3; hgnc HGNC:8607. Original Kegg Entry Description for “PARK2, AR-JP, LPRS2, PDJ, PRKN”: parkinson protein 2, E3 ubiquitin protein ligase (parkin)
- HSPBP1: symbol qual_HSPBP1; KEGG hsa:10808; KEGG hsa:22824; KEGG hsa:23640; KEGG hsa:573; KEGG hsa:9532; GeneID 10808; GeneID 22824; GeneID 23640. Original Kegg Entry Description for “HSPH1, DKFZp686M05240, HSP105, HSP105A, HSP105B, KIAA0201, NY-CO-25”: heat shock 105kDa/110kDa protein 1 Description for “HSPA4L, APG-1, HSPH3, Osp94”: heat shock 70kDa protein 4-like Description for “HSPBP1, FES1”: HSPA (heat shock 70kDa) binding protein, cytoplasmic cochaperone 1 Description for “BAG1, HAP, RAP46”: BCL2-associated athanogene Description for “BAG2, BAG-2, KIAA0576, MGC149462, dJ417I1.2”: BCL2-associated athanogene 2
- CRYA: symbol qual_CRYA; KEGG hsa:1409; KEGG hsa:1410; GeneID 1409; GeneID 1410; OMIM:123580; OMIM:123590; Ensembl ENSG00000160202; Ensembl ENSG00000109846. Original Kegg Entry Description for “CRYAA, CRYA1, HSPB4”: crystallin, alpha A Description for “CRYAB, CRYA2, CTPP2, HSPB5”: crystallin, alpha B
- Alzheimer's disease: symbol qual_Alzheimers_disease; KEGG hsa05010. Original Kegg Entry Alzheimer's disease - Homo sapiens (human)
- Parkinson's disease: symbol qual_Parkinsons_disease; KEGG hsa05012. Original Kegg Entry Parkinson's disease - Homo sapiens (human)
- Prion diseases: symbol qual_Prion_diseases; KEGG hsa05020. Original Kegg Entry Prion diseases - Homo sapiens (human)
- HYOU1: symbol qual_HYOU1; KEGG hsa:10525; KEGG hsa:64374; GeneID 10525; GeneID 64374; OMIM:601746; OMIM:608005; Ensembl ENSG00000149428; Ensembl ENSG00000120725. Original Kegg Entry Description for “HYOU1, DKFZp686N08236, FLJ94899, FLJ97572, Grp170, HSP12A, ORP150”: hypoxia up-regulated 1 Description for “SIL1, BAP, MSS, ULG5”: SIL1 homolog, endoplasmic reticulum chaperone (S. cerevisiae)
- Type II diabetes mellitus: symbol qual_Type_II_diabetes_mellitus; KEGG hsa04930. Original Kegg Entry Type II diabetes mellitus - Homo sapiens (human)
- CKAP4: symbol qual_CKAP4; KEGG hsa:10970; GeneID 10970; Ensembl ENSG00000136026; UniProt Q07065 CKAP4; hgnc HGNC:16991. Original Kegg Entry Description for “CKAP4, CLIMP-63, ERGIC-63, MGC99554, p63”: cytoskeleton-associated protein 4
- RRBP1: symbol qual_RRBP1; KEGG hsa:6238; GeneID 6238; OMIM:601418; Ensembl ENSG00000125844; UniProt Q9P2E9 RRBP1; hgnc HGNC:10448. Original Kegg Entry Description for “RRBP1, DKFZp586A1420, ES/130, ES130, FLJ36146, MGC157720, MGC157721, RRp, hES”: ribosome binding protein 1 homolog 180kDa (dog)
- BCAP31: symbol qual_BCAP31; KEGG hsa:10134; GeneID 10134; OMIM:300398; Ensembl ENSG00000185825; UniProt P51572 BCAP31; UniProt B3KQ79 BCAP31; hgnc HGNC:16695. Original Kegg Entry Description for “BCAP31, 6C6-AG, BAP31, CDM, DXS1357E”: B-cell receptor-associated protein 31
- SSR: symbol qual_SSR; KEGG hsa:6745; KEGG hsa:6746; KEGG hsa:6747; KEGG hsa:6748; GeneID 6745; GeneID 6746; GeneID 6747; GeneID 6748. Original Kegg Entry Description for “SSR1, DKFZp781N23103, FLJ14232, FLJ22100, FLJ23034, FLJ78242, FLJ93042, TRAPA”: signal sequence receptor, alpha Description for “SSR2, DKFZp686F19123, TLAP, TRAP-BETA, TRAPB”: signal sequence receptor, beta (translocon-associated protein beta) Description for “SSR3, TRAPG”: signal sequence receptor, gamma (translocon-associated protein gamma) Description for “SSR4, TRAPD”: signal sequence receptor, delta
- AMFR: symbol qual_AMFR; KEGG hsa:267; GeneID 267; OMIM:603243; Ensembl ENSG00000159461; UniProt Q9UKV5 AMFR; hgnc HGNC:463; EC 6.3.2.19. Original Kegg Entry Description for “AMFR, GP78, RNF45”: autocrine motility factor receptor (EC:6.3.2.19)
- G00009: symbol qual_G00009; KEGG G00009; EC 3.2.1.106. Original Kegg Entry Mass: 2352.1 (Asn)
- G00011: symbol qual_G00011; KEGG G00011; EC 3.2.1.84; EC 3.2.1.113. Original Kegg Entry Mass: 1865.7 (Asn)
- G10694: symbol qual_G10694; KEGG G10694; EC 2.4.1.232; EC 3.2.1.113. Original Kegg Entry Mass: 1703.5 (Asn)
- G00012: symbol qual_G00012; KEGG G00012; EC 3.2.1.113; EC 2.4.1.101. Original Kegg Entry Mass: 1217.1 (Asn)

Logical rules
- SEC6: 
   inputs: SEC61 (regulates)
- MOGS: 
   inputs: STT3B (regulates)
- CKAP4: 
   inputs: STT3B (regulates)
- HSPA5: 
   inputs: HYOU1 (regulates)
- DNAJ (qual_DNAJ_1): 
   inputs: HYOU1 (regulates)
- DNAJ (qual_DNAJ): 
   inputs: HSPA (regulates)
- SEC2: 
   inputs: SEC (regulates)
- SAR1: 
   inputs: SEC (regulates)
- UBE2 (qual_UBE2): 
   inputs: MARCH6 (regulates)
- RNF5: 
   inputs: AMFR (regulates)
- DERL: 
   inputs: AMFR (regulates)
- UBE2G2: 
   inputs: AMFR (regulates)
- DERL1: 
   inputs: SELS (regulates)
- SEL1L: 
   inputs: SELS (regulates)
- HERPUD1: 
   inputs: SELS (regulates)
- SYVN1: 
   inputs: SELS (regulates)
- UBE2 (qual_UBE2): 
   inputs: SELS (regulates)
- CUL1: 
   inputs: RBX1 (regulates)
- SKP1: 
   inputs: RBX1 (regulates)
- FBXO: 
   inputs: RBX1 (regulates)
- UBE2 (qual_UBE2_1): 
   inputs: RBX1 (regulates)
- PARK2: 
   inputs: STUB1 (regulates)
- HSPA: 
   inputs: DNAJ (qual_DNAJ) (regulates)
- STUB1: 
   inputs: DNAJ (qual_DNAJ) (regulates)
- UBE2 (qual_UBE2_1): 
   inputs: DNAJ (qual_DNAJ) (regulates)
- SEC61: 
   inputs: SSR (regulates)
- BCAP31: 
   inputs: SSR (regulates)
- EIF2S1: 
   inputs: EIF2AK (activates)
- ATF4: 
   inputs: EIF2S1 (activates)
- NFE2L2: 
   inputs: EIF2AK (activates)
- DDIT3: 
   inputs: NFE2L2 (activates)
- DDIT3: 
   inputs: ATF4 (activates)
- DDIT3: 
   inputs: ATF6 (activates)
- TRAF2: 
   inputs: ERN1 (activates)
- MAP3K5: 
   inputs: TRAF2 (activates)
- MAP2K7: 
   inputs: MAP3K5 (activates)
- MAPK: 
   inputs: MAP2K7 (activates)
- XBP1: 
   inputs: ERN1 (activates)
- DDIT3: 
   inputs: XBP1 (activates)
- PPP1R15A: 
   inputs: ATF4 (activates)
- EIF2S1: 
   inputs: PPP1R15A (inhibits)
- BCL2: 
   inputs: DDIT3 (inhibits)
- BAK1: 
   inputs: BCL2 (inhibits)
- P4HB: 
   inputs: ERO1L (activates)
- NPLOC4: 
   inputs: SYVN1 (regulates)
- VCP: 
   inputs: SYVN1 (regulates)
- VCP: 
   inputs: NPLOC4 (regulates)
- VCP: 
   inputs: UFD1L (regulates)
- VCP: 
   inputs: NSFL1C (activates)
- DERL: 
   inputs: TRAM1 (regulates)
- RNF5: 
   inputs: TRAM1 (regulates)
- NSFL1C: 
   inputs: SYVN1 (regulates)
- DERL: 
   inputs: SELS (regulates)
- DERL: 
   inputs: RNF5 (regulates)
- SAR1: 
   inputs: PREB (activates)
- NSFL1C: 
   inputs: SVIP (inhibits)
- VCP: 
   inputs: SVIP (inhibits)
- PLAA: 
   inputs: YOD1 (regulates)
- UBQLN: 
   inputs: RAD23 (regulates)
- NGLY1: 
   inputs: RAD23 (regulates)
- UBE4B: 
   inputs: RAD23 (regulates)